MNXR181511: alcohol dehydrogenase [NAD(P)+]

Reaction: NADH + (S)-(-)-citronellal = (4S)-(+)-ipsdienol + NAD(+)
Not balanced or not checked.
EC numbers: 1.1.1.71 (alcohol dehydrogenase [NAD(P)(+)])

The same reaction in each source database:
- ModelSEED rxn36185 (alcohol dehydrogenase [NAD(P)+]; ALCOHOL-DEHYDROGENASE-NADP+-RXN.c.metaexp.CPD-7986_CPD-8834_NAD_NADH; alcohol dehydrogenase [NAD(P)]; alcohol:NAD(P)+ oxidoreductase; aldehyde reductase (NADPH/NADH); retinal reductase): NAD + 3 H+ + (-)-ipsdienol = NADH + (S)-(-)-Citronellal
